D-Talose
KEGG compound C06467
Also called: D-talo-Hexose

Properties:
Formula: C6H12O6
Exact mass: 180.0634
Mol weight: 180.16

Classification:
Compounds with biological roles > Carbohydrates > Monosaccharides > Aldoses

Cross-references:
CAS: 2595-98-4
PubChem: 8699
ChEBI: 28458 68462
PDB-CCD: SDY[PDBj]
NIKKAJI: J192.107J
